Reaction: Tetracenomycin B3 <=> Tetracenomycin B1
KEGG reaction R06711

[Equation]
Tetracenomycin B3 <=> Tetracenomycin B1

[Compounds]
Tetracenomycin B3 (C12369, C21H14O8)
Tetracenomycin B1 (C12377, C20H14O6)

[Substrate-product pairs]
Tetracenomycin B3 / Tetracenomycin B1 (RC00569)

[Pathways]
Biosynthesis of type II polyketide products (map01057)
